Calcium Ionophores
Homo sapiens, Comparative Toxicogenomics Database, MeSH D061207

Interactions in context:
- ciglitazone inhibits the reaction [[Tetradecanoylphorbol Acetate co-treated with Calcium Ionophores] results in increased secretion of IL2 protein] (PMID 21511917)
- glyceryl 2-arachidonate metabolite inhibits the reaction [[Tetradecanoylphorbol Acetate co-treated with Calcium Ionophores] results in increased secretion of IL2 protein] (PMID 21511917)
- T 0070907 inhibits the reaction [ciglitazone inhibits the reaction [[Tetradecanoylphorbol Acetate co-treated with Calcium Ionophores] results in increased secretion of IL2 protein]] (PMID 21511917)
- T 0070907 inhibits the reaction [glyceryl 2-arachidonate metabolite inhibits the reaction [[Tetradecanoylphorbol Acetate co-treated with Calcium Ionophores] results in increased secretion of IL2 protein]] (PMID 21511917)
- T 0070907 promotes the reaction [[Tetradecanoylphorbol Acetate co-treated with Calcium Ionophores] results in increased secretion of IL2 protein] (PMID 21511917)
- [Tetradecanoylphorbol Acetate co-treated with Calcium Ionophores] results in increased secretion of IL2 protein (PMID 21511917)
- [Tetradecanoylphorbol Acetate co-treated with Calcium Ionophores] affects the expression of PPARG mRNA (PMID 21511917)
- glyceryl 2-arachidonate inhibits the reaction [[Tetradecanoylphorbol Acetate co-treated with Calcium Ionophores] results in increased expression of PTGS2 mRNA] (PMID 21511917)
- [Tetradecanoylphorbol Acetate co-treated with Calcium Ionophores] results in increased expression of PTGS2 mRNA (PMID 21511917)

Effects on cell and tissue processes:
- Calcium Ionophores results in increased apoptotic process, in B-Lymphocytes, Cell Line, Tumor (PMID 7585986)
- CD40 affects the reaction [Calcium Ionophores results in increased apoptotic process], in B-Lymphocytes, Cell Line, Tumor (PMID 7585986)
- Calcium Ionophores results in decreased cell population proliferation, in B-Lymphocytes, Cell Line, Tumor (PMID 7585986)
- CD40 affects the reaction [Calcium Ionophores results in decreased cell population proliferation], in B-Lymphocytes, Cell Line, Tumor (PMID 7585986)
- Calcium Ionophores results in increased histamine secretion mediated by immunoglobulin, in Basophils (PMID 2418089)
- Calcium Ionophores results in increased histamine secretion mediated by immunoglobulin, in Leukocytes (PMID 2409022)
- Calcium Ionophores results in increased histamine secretion mediated by immunoglobulin, in Synovial Membrane, Mast Cells (PMID 2462048)
- Deuterium Oxide promotes the reaction [Calcium Ionophores results in increased histamine secretion mediated by immunoglobulin], in Basophils (PMID 2418089)
- Indomethacin promotes the reaction [Calcium Ionophores results in increased histamine secretion mediated by immunoglobulin], in Leukocytes (PMID 2409022)
